EC 1.3.7.13: 3,8-divinyl protochlorophyllide a 8-vinyl-reductase (ferredoxin)

Reaction catalysed:
- protochlorophyllide a + 2 oxidized [2Fe-2S]-[ferredoxin] = 3,8-divinyl protochlorophyllide a + 2 reduced [2Fe-2S]-[ferredoxin] + 2 H(+)
Other names: cyano-type divinyl chlorophyllide a 8-vinyl-reductase
Comments:
- The enzyme, found in many phototrophic bacteria, land plants, and some green and red algae, is involved in the production of monovinyl versions of (bacterio)chlorophyll pigments from their divinyl precursors.
- It can also act on 3,8-divinyl chlorophyllide a, 3,8-divinyl chlorophyll a, and chlorophyll c2. cf. EC 1.3.1.75.
Class: Oxidoreductases (EC 1.-.-.-) > Acting on the CH-CH group of donors (EC 1.3.-.-) > With an iron-sulfur protein as acceptor (EC 1.3.7.-)
Rhea reactions: protochlorophyllide a + 2 oxidized [2Fe-2S]-[ferredoxin] = 3,8-divinyl protochlorophyllide a + 2 reduced [2Fe-2S]-[ferredoxin] + 2 H(+) (RHEA:48896); chlorophyllide a + 2 oxidized [2Fe-2S]-[ferredoxin] = 3,8-divinyl chlorophyllide a + 2 reduced [2Fe-2S]-[ferredoxin] + 2 H(+) (RHEA:48900)
